MNXR170099: reaction in the MetaNetX namespace

Reaction: H(+) (MNXM1) + (2Z,10Z)-3-hydroxy-5,17-dioxo-4,5-secoestra-2,10-diene-3-oate (MNXM745299) = 4-hydroxyestrone (MNXM735073) + O2 (MNXM735438)
Mass and charge balanced.

The same reaction in each source database:
- Rhea 53608: 4-hydroxyestrone + O2 = (2Z,10Z)-3-hydroxy-5,17-dioxo-4,5-secoestra-2,10-diene-3-oate + H(+)
